MNXR161646: Phospholipid: diacylglycerol acyltransferase (14:0/20:5(5Z,8Z,11Z,14Z,17Z)/18:3(6Z,9Z,12Z))

Reaction: 1,2-Diacyl-sn-glycerol(14:0/20:5(5Z,8Z,11Z,14Z,17Z)) (MNXM1091508) + Phosphatidylcholine(16:1(9Z)/18:3(6Z,9Z,12Z)) (MNXM1093739) = 1-16:1(9Z)-2-lysophosphatidylcholine (MNXM1091650) + Triacylglycerol (14:0/20:5(5Z,8Z,11Z,14Z,17Z)/18:3(6Z,9Z,12Z)) (MNXM1094167)
Not balanced or not checked.
Compounds:
- 1,2-Diacyl-sn-glycerol(14:0/20:5(5Z,8Z,11Z,14Z,17Z)) (MNXM1091508; biggM:12dgr140205n3)
- Phosphatidylcholine(16:1(9Z)/18:3(6Z,9Z,12Z)) (MNXM1093739; biggM:pc1619Z183n6)
- 1-16:1(9Z)-2-lysophosphatidylcholine (MNXM1091650; biggM:1agpc161)
- Triacylglycerol (14:0/20:5(5Z,8Z,11Z,14Z,17Z)/18:3(6Z,9Z,12Z)) (MNXM1094167; biggM:tag140205n3183n6)

The same reaction in each source database:
- BiGG PLDAGAT_MYRS_EPA_GLNA_PC_3_c (Phospholipid: diacylglycerol acyltransferase (14:0/20:5(5Z,8Z,11Z,14Z,17Z)/18:3(6Z,9Z,12Z))): 1-16:1(9Z)-2-lysophosphatidylcholine + Triacylglycerol (14:0/20:5(5Z,8Z,11Z,14Z,17Z)/18:3(6Z,9Z,12Z)) = 1,2-Diacyl-sn-glycerol(14:0/20:5(5Z,8Z,11Z,14Z,17Z)) + Phosphatidylcholine(16:1(9Z)/18:3(6Z,9Z,12Z))
